Cadmium Chloride (part 21 of 32)
Mus musculus, Comparative Toxicogenomics Database, MeSH D019256

- [Cadmium Chloride results in increased abundance of Cadmium] which results in decreased expression of R3HDM1 mRNA (PMID 37236586)
- [Cadmium Chloride results in increased abundance of Cadmium] which results in increased expression of R3HDM2 mRNA (PMID 37236586)
- [Cadmium Chloride results in increased abundance of Cadmium] which results in decreased expression of RAB11FIP1 mRNA (PMID 37236586)
- [Cadmium Chloride results in increased abundance of Cadmium] which results in decreased expression of RAB11FIP3 mRNA (PMID 28111341)
- [Cadmium Chloride results in increased abundance of Cadmium] which results in decreased expression of RAB11FIP5 mRNA (PMID 37236586)
- [Cadmium Chloride results in increased abundance of Cadmium] which results in decreased expression of RAB12 mRNA (PMID 37236586)
- [Cadmium Chloride results in increased abundance of Cadmium] which results in increased expression of RAB17 mRNA (PMID 37236586)
- [Cadmium Chloride results in increased abundance of Cadmium] which results in increased expression of RAB1B mRNA (PMID 37236586)
- [Cadmium Chloride results in increased abundance of Cadmium] which results in decreased expression of RAB21 mRNA (PMID 37236586)
- [Cadmium Chloride results in increased abundance of Cadmium] which results in increased expression of RAB24 mRNA (PMID 37236586)
- [Cadmium Chloride results in increased abundance of Cadmium] which results in decreased expression of RAB27A mRNA (PMID 37325564)
- [Cadmium Chloride results in increased abundance of Cadmium] which results in increased expression of RAB28 mRNA (PMID 37236586)
- [Cadmium Chloride results in increased abundance of Cadmium] which results in decreased expression of RAB29 mRNA (PMID 37325564)
- [Cadmium Chloride results in increased abundance of Cadmium] which results in decreased expression of RAB30 mRNA (PMID 37236586)
- [Cadmium Chloride results in increased abundance of Cadmium] which results in decreased expression of RAB33B mRNA (PMID 37236586)
- [Cadmium Chloride results in increased abundance of Cadmium] which results in decreased expression of RAB35 mRNA (PMID 37236586)
- [Cadmium Chloride results in increased abundance of Cadmium] which results in decreased expression of RAB36 mRNA (PMID 37236586)
- [Cadmium Chloride results in increased abundance of Cadmium] which results in increased expression of RAB3C mRNA (PMID 28111341)
- [Cadmium Chloride results in increased abundance of Cadmium] which results in increased expression of RAB3D mRNA (PMID 37236586)
- [Cadmium Chloride results in increased abundance of Cadmium] which affects the expression of RAB3GAP1 mRNA (PMID 37236586)
- [Cadmium Chloride results in increased abundance of Cadmium] which results in decreased expression of RAB5C mRNA (PMID 28111341)
- [Cadmium Chloride results in increased abundance of Cadmium] which results in decreased expression of RAB6B mRNA (PMID 37325564)
- [Cadmium Chloride results in increased abundance of Cadmium] which results in decreased expression of RAB7 protein (PMID 31862506)
- [Cadmium Chloride results in increased abundance of Cadmium] which results in increased expression of RAB7 mRNA (PMID 28111341)
- [Cadmium Chloride results in increased abundance of Cadmium] which results in decreased expression of RAB9 mRNA (PMID 37236586)
- [Cadmium Chloride results in increased abundance of Cadmium] which results in decreased expression of RABAC1 mRNA (PMID 37236586)
- [Cadmium Chloride results in increased abundance of Cadmium] which results in increased expression of RABGAP1L mRNA (PMID 37236586)
- [Cadmium Chloride results in increased abundance of Cadmium] which results in decreased expression of RABGEF1 mRNA (PMID 37236586)
- [Cadmium Chloride results in increased abundance of Cadmium] which results in decreased expression of RABL3 mRNA (PMID 37236586)
- [Cadmium Chloride results in increased abundance of Cadmium] which results in decreased expression of RAD21 mRNA (PMID 37236586)
- [Cadmium Chloride results in increased abundance of Cadmium] which affects the expression of RAD23A mRNA (PMID 28111341)
- [Cadmium Chloride results in increased abundance of Cadmium] which results in decreased expression of RAD54L2 mRNA (PMID 37236586)
- [Cadmium Chloride results in increased abundance of Cadmium] which results in decreased expression of RAD9B mRNA (PMID 37236586)
- [Cadmium Chloride results in increased abundance of Cadmium] which results in decreased expression of RAET1D mRNA (PMID 37236586)
- [Cadmium Chloride results in increased abundance of Cadmium] which results in increased expression of RAF1 mRNA (PMID 28111341)
- [Cadmium Chloride results in increased abundance of Cadmium] which results in increased expression of RALA mRNA (PMID 37236586)
- [Cadmium Chloride results in increased abundance of Cadmium] which results in increased expression of RALGAPA2 mRNA (PMID 37236586)
- [Cadmium Chloride results in increased abundance of Cadmium] which results in increased expression of RALGPS1 mRNA (PMID 28111341, 37236586)
- [Cadmium Chloride results in increased abundance of Cadmium] which results in increased expression of RAMP1 mRNA (PMID 37236586)
- [Cadmium Chloride results in increased abundance of Cadmium] which results in decreased expression of RANBP1 mRNA (PMID 37236586)
- [Cadmium Chloride results in increased abundance of Cadmium] which results in decreased expression of RANBP2 mRNA (PMID 37236586)
- [Cadmium Chloride results in increased abundance of Cadmium] which affects the expression of RANBP9 mRNA (PMID 37236586)
- [Cadmium Chloride results in increased abundance of Cadmium] which affects the expression of RANGAP1 mRNA (PMID 28111341)
- [Cadmium Chloride results in increased abundance of Cadmium] which results in increased expression of RAP1GAP2 mRNA (PMID 37236586)
- [Cadmium Chloride results in increased abundance of Cadmium] which results in increased expression of RAPGEF1 mRNA (PMID 37236586)
- [Cadmium Chloride results in increased abundance of Cadmium] which results in decreased expression of RAPGEF6 mRNA (PMID 37236586)
- [Cadmium Chloride results in increased abundance of Cadmium] which results in increased expression of RAPH1 mRNA (PMID 37236586)
- [Cadmium Chloride results in increased abundance of Cadmium] which results in decreased expression of RARA mRNA (PMID 28111341)
- [Cadmium Chloride results in increased abundance of Cadmium] which results in increased expression of RARG mRNA (PMID 37236586)
- [Cadmium Chloride results in increased abundance of Cadmium] which results in decreased expression of RARS2 mRNA (PMID 37236586)
- [Cadmium Chloride results in increased abundance of Cadmium] which results in decreased expression of RASA2 mRNA (PMID 37236586)
- [Cadmium Chloride results in increased abundance of Cadmium] which results in increased expression of RASA4 mRNA (PMID 37236586)
- [Cadmium Chloride results in increased abundance of Cadmium] which results in decreased expression of RASAL2 mRNA (PMID 37236586)
- [Tetradecanoylphorbol Acetate co-treated with [Cadmium Chloride results in increased abundance of Cadmium]] affects the expression of RASAL3 mRNA (PMID 31904401)
- [Cadmium Chloride results in increased abundance of Cadmium] which results in decreased expression of RASGEF1B mRNA (PMID 37325564)
- [Cadmium Chloride results in increased abundance of Cadmium] which results in increased expression of RASIP1 mRNA (PMID 37236586)
- [Cadmium Chloride results in increased abundance of Cadmium] which results in increased expression of RASL11B mRNA (PMID 37236586)
- [Cadmium Chloride results in increased abundance of Cadmium] which results in decreased expression of RASSF1 mRNA (PMID 37236586)
- [Cadmium Chloride results in increased abundance of Cadmium] which results in increased expression of RASSF5 mRNA (PMID 28111341)
- [Cadmium Chloride results in increased abundance of Cadmium] which results in increased expression of RASSF6 mRNA (PMID 37236586)
- [Cadmium Chloride results in increased abundance of Cadmium] which results in increased expression of RASSF7 mRNA (PMID 37236586)
- [Cadmium Chloride results in increased abundance of Cadmium] which results in decreased expression of RB1 mRNA (PMID 37236586)
- [Cadmium Chloride results in increased abundance of Cadmium] which results in increased expression of RBBP7 mRNA (PMID 37325564)
- [Cadmium Chloride results in increased abundance of Cadmium] which affects the expression of RBBP8 mRNA (PMID 37236586)
- [Cadmium Chloride results in increased abundance of Cadmium] which results in increased expression of RBBP9 mRNA (PMID 37325564)
- [Cadmium Chloride results in increased abundance of Cadmium] which results in increased expression of RBCK1 mRNA (PMID 37236586)
- [Cadmium Chloride results in increased abundance of Cadmium] which results in decreased expression of RBFOX2 mRNA (PMID 37236586)
- [Cadmium Chloride results in increased abundance of Cadmium] which results in increased expression of RBL2 mRNA (PMID 28111341, 37236586)
- [Cadmium Chloride results in increased abundance of Cadmium] which results in decreased expression of RBM15 mRNA (PMID 37236586)
- [Cadmium Chloride results in increased abundance of Cadmium] which results in increased expression of RBM25 mRNA (PMID 37236586)
- [Cadmium Chloride results in increased abundance of Cadmium] which results in increased expression of RBM3 mRNA (PMID 37325564)
- [Cadmium Chloride results in increased abundance of Cadmium] which results in increased expression of RBM34 mRNA (PMID 37325564)
- [Cadmium Chloride results in increased abundance of Cadmium] which results in decreased expression of RBM42 mRNA (PMID 37236586)
- [Cadmium Chloride results in increased abundance of Cadmium] which results in decreased expression of RBM45 mRNA (PMID 37236586)
- [Cadmium Chloride results in increased abundance of Cadmium] which results in decreased expression of RBM46 mRNA (PMID 37236586)
- [Cadmium Chloride results in increased abundance of Cadmium] which results in decreased expression of RBM5 mRNA (PMID 37325564)
- [Cadmium Chloride results in increased abundance of Cadmium] which results in increased expression of RBM6 mRNA (PMID 28111341)
- [Cadmium Chloride results in increased abundance of Cadmium] which results in decreased expression of RBM7 mRNA (PMID 37236586)
- [Cadmium Chloride results in increased abundance of Cadmium] which results in increased expression of RBMX mRNA (PMID 37236586)
- [Cadmium Chloride results in increased abundance of Cadmium] which results in increased expression of RBP2 mRNA (PMID 37325564)
- [Cadmium Chloride results in increased abundance of Cadmium] which results in decreased expression of RBP4 protein (PMID 32935165)
- [Cadmium Chloride results in increased abundance of Cadmium] which results in decreased expression of RBPJ mRNA (PMID 37236586)
- [Cadmium Chloride results in increased abundance of Cadmium] which results in decreased expression of RBPMS mRNA (PMID 37236586)
- [Cadmium Chloride results in increased abundance of Cadmium] which results in decreased expression of RCAN1 mRNA (PMID 37325564)
- [Cadmium Chloride results in increased abundance of Cadmium] which results in decreased expression of RCAN2 mRNA (PMID 37325564)
- [Cadmium Chloride results in increased abundance of Cadmium] which results in decreased expression of RCAN3 mRNA (PMID 37236586)
- [Cadmium Chloride results in increased abundance of Cadmium] which results in decreased expression of RCBTB1 mRNA (PMID 37236586)
- [Cadmium Chloride results in increased abundance of Cadmium] which results in increased expression of RCBTB2 mRNA (PMID 37236586)
- [Cadmium Chloride results in increased abundance of Cadmium] which results in decreased expression of RCC1 mRNA (PMID 37236586)
- [Cadmium Chloride results in increased abundance of Cadmium] which results in decreased expression of RCC2 mRNA (PMID 37236586)
- [Cadmium Chloride results in increased abundance of Cadmium] which results in decreased expression of RCHY1 mRNA (PMID 37236586)
- [Cadmium Chloride results in increased abundance of Cadmium] which results in decreased expression of RCL1 mRNA (PMID 37236586)
- [Cadmium Chloride results in increased abundance of Cadmium] which results in decreased expression of RCN3 mRNA (PMID 37325564)
- [Cadmium Chloride results in increased abundance of Cadmium] which results in decreased expression of RCOR1 mRNA (PMID 37236586)
- [Cadmium Chloride results in increased abundance of Cadmium] which results in decreased expression of RCSD1 mRNA (PMID 37325564)
- [Cadmium Chloride results in increased abundance of Cadmium] which results in increased expression of RD3 mRNA (PMID 37236586)
- [Cadmium Chloride results in increased abundance of Cadmium] which results in decreased expression of RDM1 mRNA (PMID 37325564)
- [Cadmium Chloride results in increased abundance of Cadmium] which results in increased expression of REEP2 mRNA (PMID 28111341)
- [Cadmium Chloride results in increased abundance of Cadmium] which results in decreased expression of REEP3 mRNA (PMID 37236586)
- [Cadmium Chloride results in increased abundance of Cadmium] which results in increased expression of REEP6 mRNA (PMID 28111341)
- arjunolic acid inhibits the reaction [Cadmium Chloride results in increased expression of RELA protein] (PMID 21420465)
- [Cadmium Chloride results in increased abundance of Cadmium] which affects the localization of RELA protein (PMID 32917723)
- [Cadmium Chloride results in increased abundance of Cadmium] which results in increased phosphorylation of RELA protein (PMID 37022104)
- fargesin inhibits the reaction [Cadmium Chloride results in increased phosphorylation of RELA protein] (PMID 35983679)
- mitoquinone inhibits the reaction [Cadmium Chloride results in increased phosphorylation of RELA protein] (PMID 39587603)
- Polystyrenes inhibits the reaction [[Cadmium Chloride results in increased abundance of Cadmium] which results in increased phosphorylation of RELA protein] (PMID 37022104)
- RU.521 inhibits the reaction [Cadmium Chloride results in increased phosphorylation of RELA protein] (PMID 39587603)
- [Cadmium Chloride results in increased abundance of Cadmium] which results in increased expression of RELN mRNA (PMID 36114956)
- [Cadmium Chloride results in increased abundance of Cadmium] which results in increased expression of RELT mRNA (PMID 37325564)
- [Cadmium Chloride results in increased abundance of Cadmium] which results in decreased expression of REPS1 mRNA (PMID 37236586)
- [Tetradecanoylphorbol Acetate co-treated with [Cadmium Chloride results in increased abundance of Cadmium]] affects the expression of RESP18 mRNA (PMID 31904401)
- [Cadmium Chloride results in increased abundance of Cadmium] which affects the expression of RETREG1 mRNA (PMID 37236586)
- [Cadmium Chloride results in increased abundance of Cadmium] which results in increased expression of RETREG1 mRNA (PMID 37325564)
- [Cadmium Chloride results in increased abundance of Cadmium] which results in increased expression of RETREG3 mRNA (PMID 28111341)
- [Cadmium Chloride results in increased abundance of Cadmium] which results in increased expression of REV1 mRNA (PMID 37236586)
- [Cadmium Chloride results in increased abundance of Cadmium] which results in increased expression of REX2 mRNA (PMID 28111341)
- [Cadmium Chloride results in increased abundance of Cadmium] which results in decreased expression of REXO4 mRNA (PMID 37236586)
- [Cadmium Chloride results in increased abundance of Cadmium] which results in increased expression of RFESD mRNA (PMID 37236586)
- [Cadmium Chloride results in increased abundance of Cadmium] which affects the expression of RFFL mRNA (PMID 28111341)
- [Cadmium Chloride results in increased abundance of Cadmium] which results in increased expression of RFK mRNA (PMID 28111341)
- [Cadmium Chloride results in increased abundance of Cadmium] which results in increased expression of RFNG mRNA (PMID 37236586)
- [Cadmium Chloride results in increased abundance of Cadmium] which results in increased expression of RFT1 mRNA (PMID 37236586)
- [Cadmium Chloride results in increased abundance of Cadmium] which results in decreased expression of RFWD3 mRNA (PMID 37236586)
- [Cadmium Chloride results in increased abundance of Cadmium] which results in decreased expression of RFX4 mRNA (PMID 37236586)
- [Cadmium Chloride results in increased abundance of Cadmium] which results in decreased expression of RFX5 mRNA (PMID 37236586)
- [Cadmium Chloride results in increased abundance of Cadmium] which results in decreased expression of RFXANK mRNA (PMID 28111341)
- [Cadmium Chloride results in increased abundance of Cadmium] which results in decreased expression of RFXAP mRNA (PMID 37236586)
- [Tetradecanoylphorbol Acetate co-treated with [Cadmium Chloride results in increased abundance of Cadmium]] affects the expression of RGCC mRNA (PMID 31904401)
- [Cadmium Chloride results in increased abundance of Cadmium] which results in increased expression of RGR mRNA (PMID 37236586)
- [Cadmium Chloride results in increased abundance of Cadmium] which results in increased expression of RGS19 mRNA (PMID 37236586)
- [Cadmium Chloride results in increased abundance of Cadmium] which results in increased expression of RGS3 mRNA (PMID 37236586)
- [Cadmium Chloride results in increased abundance of Cadmium] which results in increased expression of RGS7BP mRNA (PMID 37236586)
- [Cadmium Chloride results in increased abundance of Cadmium] which affects the expression of RHBDD3 mRNA (PMID 28111341)
- [Cadmium Chloride results in increased abundance of Cadmium] which results in increased expression of RHBDD3 mRNA (PMID 37236586)
- [Cadmium Chloride results in increased abundance of Cadmium] which results in increased expression of RHBDF1 mRNA (PMID 37236586)
- [Cadmium Chloride results in increased abundance of Cadmium] which results in increased expression of RHBDF2 mRNA (PMID 37325564)
- [Cadmium Chloride results in increased abundance of Cadmium] which results in increased expression of RHBDL1 mRNA (PMID 37236586)
- [Cadmium Chloride results in increased abundance of Cadmium] which results in decreased expression of RHOBTB1 mRNA (PMID 37325564)
- [Cadmium Chloride results in increased abundance of Cadmium] which results in increased expression of RHOH mRNA (PMID 37236586)
- [Cadmium Chloride results in increased abundance of Cadmium] which results in decreased expression of RHOQ mRNA (PMID 37236586)
- [Cadmium Chloride results in increased abundance of Cadmium] which results in decreased expression of RHOT1 mRNA (PMID 37236586)
- [Cadmium Chloride results in increased abundance of Cadmium] which results in increased expression of RHOX8 mRNA (PMID 28111341)
- [Cadmium Chloride results in increased abundance of Cadmium] which results in decreased expression of RIAN mRNA (PMID 37325564)
- [Cadmium Chloride results in increased abundance of Cadmium] which results in increased expression of RIAN mRNA (PMID 37236586)
- [Cadmium Chloride results in increased abundance of Cadmium] which results in decreased expression of RIC8B mRNA (PMID 37236586)
- [Cadmium Chloride results in increased abundance of Cadmium] which results in decreased expression of RIF1 mRNA (PMID 37236586)
- [Cadmium Chloride results in increased abundance of Cadmium] which results in increased expression of RIGI mRNA (PMID 37236586)
- [Cadmium Chloride results in increased abundance of Cadmium] which results in decreased expression of RILPL2 mRNA (PMID 37325564)
- [Cadmium Chloride results in increased abundance of Cadmium] which results in decreased expression of RIN3 mRNA (PMID 37236586, 37325564)
- [Cadmium Chloride results in increased abundance of Cadmium] which results in decreased expression of RINT1 mRNA (PMID 37236586)
- [Cadmium Chloride results in increased abundance of Cadmium] which results in increased expression of RIOK2 mRNA (PMID 37236586)
- Melatonin inhibits the reaction [Cadmium Chloride results in increased expression of RIPK1 protein] (PMID 35844137)
- Melatonin inhibits the reaction [Cadmium Chloride results in increased expression of RIPK3 protein] (PMID 35844137)
- [Cadmium Chloride results in increased abundance of Cadmium] which results in decreased expression of RIPOR2 mRNA (PMID 37236586)
- [Cadmium Chloride results in increased abundance of Cadmium] which results in increased expression of RIPOR3 mRNA (PMID 37236586)
- [Cadmium Chloride results in increased abundance of Cadmium] which results in decreased expression of RIPPLY1 mRNA (PMID 37325564)
- [Cadmium Chloride results in increased abundance of Cadmium] which results in increased expression of RIPPLY3 mRNA (PMID 37236586)
- [Cadmium Chloride results in increased abundance of Cadmium] which results in decreased expression of RLIM mRNA (PMID 37236586)
- [Cadmium Chloride results in increased abundance of Cadmium] which results in increased expression of RMDN3 mRNA (PMID 37236586)
- [Cadmium Chloride results in increased abundance of Cadmium] which results in increased expression of RMI1 mRNA (PMID 37236586)
- [Cadmium Chloride results in increased abundance of Cadmium] which results in decreased expression of RMRP mRNA (PMID 37325564)
- [Cadmium Chloride results in increased abundance of Cadmium] which results in increased expression of RN7S2 mRNA (PMID 37236586)
- [Cadmium Chloride results in increased abundance of Cadmium] which results in decreased expression of RN7SK mRNA (PMID 37325564)
- [Cadmium Chloride results in increased abundance of Cadmium] which results in decreased expression of RNASE6 mRNA (PMID 37236586)
- [Cadmium Chloride results in increased abundance of Cadmium] which results in increased expression of RNASE9 mRNA (PMID 28111341)
- [Cadmium Chloride results in increased abundance of Cadmium] which results in decreased expression of RNF103 mRNA (PMID 37236586)
- [Cadmium Chloride results in increased abundance of Cadmium] which results in decreased expression of RNF113A1 mRNA (PMID 37236586)
- [Cadmium Chloride results in increased abundance of Cadmium] which results in increased expression of RNF115 mRNA (PMID 37325564)
- [Cadmium Chloride results in increased abundance of Cadmium] which results in decreased expression of RNF125 mRNA (PMID 37236586)
- [Cadmium Chloride results in increased abundance of Cadmium] which results in decreased expression of RNF126 mRNA (PMID 37236586)
- [Cadmium Chloride results in increased abundance of Cadmium] which results in increased expression of RNF13 mRNA (PMID 37236586)
- [Cadmium Chloride results in increased abundance of Cadmium] which results in increased expression of RNF135 mRNA (PMID 37236586)
- [Cadmium Chloride results in increased abundance of Cadmium] which affects the expression of RNF138 mRNA (PMID 37236586)
- [Cadmium Chloride results in increased abundance of Cadmium] which results in decreased expression of RNF139 mRNA (PMID 37236586)
- [Cadmium Chloride results in increased abundance of Cadmium] which affects the expression of RNF146 mRNA (PMID 28111341)
- [Cadmium Chloride results in increased abundance of Cadmium] which results in decreased expression of RNF149 mRNA (PMID 37236586)
- [Cadmium Chloride results in increased abundance of Cadmium] which results in increased expression of RNF157 mRNA (PMID 37325564)
- [Cadmium Chloride results in increased abundance of Cadmium] which results in increased expression of RNF167 mRNA (PMID 37236586)
- [Cadmium Chloride results in increased abundance of Cadmium] which results in increased expression of RNF169 mRNA (PMID 28111341)
- [Cadmium Chloride results in increased abundance of Cadmium] which results in decreased expression of RNF180 mRNA (PMID 37236586)
- [Cadmium Chloride results in increased abundance of Cadmium] which results in increased expression of RNF187 mRNA (PMID 37236586)
- [Cadmium Chloride results in increased abundance of Cadmium] which results in decreased expression of RNF2 mRNA (PMID 37236586)
- [Cadmium Chloride results in increased abundance of Cadmium] which results in decreased expression of RNF20 mRNA (PMID 37236586)
- [Cadmium Chloride results in increased abundance of Cadmium] which results in increased expression of RNF213 mRNA (PMID 37236586)
- [Cadmium Chloride results in increased abundance of Cadmium] which results in decreased expression of RNF216 mRNA (PMID 37236586)
- [Cadmium Chloride results in increased abundance of Cadmium] which results in decreased expression of RNF217 mRNA (PMID 37236586)
- [Cadmium Chloride results in increased abundance of Cadmium] which results in increased expression of RNF220 mRNA (PMID 28111341)
- [Cadmium Chloride results in increased abundance of Cadmium] which results in increased expression of RNF24 mRNA (PMID 37236586)
- [Cadmium Chloride results in increased abundance of Cadmium] which results in decreased expression of RNF25 mRNA (PMID 37236586)
- [Cadmium Chloride results in increased abundance of Cadmium] which results in increased expression of RNF39 mRNA (PMID 37325564)
- [Cadmium Chloride results in increased abundance of Cadmium] which results in decreased expression of RNF40 mRNA (PMID 37236586)
- [Cadmium Chloride results in increased abundance of Cadmium] which results in increased expression of RNF43 mRNA (PMID 37236586)
- [Cadmium Chloride results in increased abundance of Cadmium] which results in decreased expression of RNFT1 mRNA (PMID 37236586)
- [Cadmium Chloride results in increased abundance of Cadmium] which results in decreased expression of RNGTT mRNA (PMID 28111341)
- [Cadmium Chloride results in increased abundance of Cadmium] which results in increased expression of RNH1 mRNA (PMID 37236586)
- [Cadmium Chloride results in increased abundance of Cadmium] which results in increased expression of RNLS mRNA (PMID 37236586)
- [Cadmium Chloride results in increased abundance of Cadmium] which results in increased expression of RNPEPL1 mRNA (PMID 37236586)
- [Cadmium Chloride results in increased abundance of Cadmium] which results in increased expression of RNU11 mRNA (PMID 37236586)
- [Cadmium Chloride results in increased abundance of Cadmium] which results in increased expression of RNU1A1 mRNA (PMID 37236586)
- [Cadmium Chloride results in increased abundance of Cadmium] which results in increased expression of RNU5G mRNA (PMID 37236586)
- [Cadmium Chloride results in increased abundance of Cadmium] which results in increased expression of RNY3 mRNA (PMID 37236586)
- [Cadmium Chloride results in increased abundance of Cadmium] which results in increased expression of ROBO2 mRNA (PMID 37236586)
- [Cadmium Chloride results in increased abundance of Cadmium] which results in increased expression of ROBO3 mRNA (PMID 36114956)
- [Cadmium Chloride results in increased abundance of Cadmium] which results in increased expression of ROBO4 mRNA (PMID 37236586)
- [Cadmium Chloride results in increased abundance of Cadmium] which results in decreased expression of ROCK1 mRNA (PMID 37236586)
- [Cadmium Chloride results in increased abundance of Cadmium] which results in decreased expression of ROR1 mRNA (PMID 37236586)
- [Cadmium Chloride results in increased abundance of Cadmium] which results in increased expression of ROR1 mRNA (PMID 37325564)
- [Cadmium Chloride results in increased abundance of Cadmium] which affects the expression of RORA mRNA (PMID 37236586)
- [Cadmium Chloride results in increased abundance of Cadmium] which results in increased expression of RORC mRNA (PMID 37236586)
- [Cadmium Chloride results in increased abundance of Cadmium] which results in increased expression of RPAIN mRNA (PMID 37236586)
- [Tetradecanoylphorbol Acetate co-treated with [Cadmium Chloride results in increased abundance of Cadmium]] affects the expression of RPE65 mRNA (PMID 31904401)
- [Cadmium Chloride results in increased abundance of Cadmium] which results in decreased expression of RPF1 mRNA (PMID 37236586)
- [Cadmium Chloride results in increased abundance of Cadmium] which results in increased expression of RPGR mRNA (PMID 37236586)
- [Cadmium Chloride results in increased abundance of Cadmium] which results in decreased expression of RPH3A mRNA (PMID 37325564)
- [Cadmium Chloride results in increased abundance of Cadmium] which results in increased expression of RPL18A mRNA (PMID 37236586)
- [Cadmium Chloride results in increased abundance of Cadmium] which results in decreased expression of RPL19 mRNA (PMID 37236586)
- [Cadmium Chloride results in increased abundance of Cadmium] which affects the expression of RPL22 mRNA (PMID 28111341)
- [Cadmium Chloride results in increased abundance of Cadmium] which results in increased expression of RPL22 mRNA (PMID 37236586)
- [Cadmium Chloride results in increased abundance of Cadmium] which results in decreased expression of RPL22L1 mRNA (PMID 37236586)
- [Cadmium Chloride results in increased abundance of Cadmium] which results in increased expression of RPL26 mRNA (PMID 36114956)
- [Cadmium Chloride results in increased abundance of Cadmium] which results in decreased expression of RPL28 mRNA (PMID 37236586)
- [Cadmium Chloride results in increased abundance of Cadmium] which results in increased expression of RPL28 mRNA (PMID 36114956)
